EC 2.1.1.71: phosphatidyl-N-methylethanolamine N-methyltransferase

Class: Transferases (EC 2.-.-.-) > Transferring one-carbon groups (EC 2.1.-.-) > Methyltransferases (EC 2.1.1.-)
Reaction catalysed:
- a 1,2-diacyl-sn-glycero-3-phospho-N-methylethanolamine + S-adenosyl-L-methionine = a 1,2-diacyl-sn-glycero-3-phospho-N,N-dimethylethanolamine + S-adenosyl-L-homocysteine + H(+)
Rhea reactions: a 1,2-diacyl-sn-glycero-3-phospho-N-methylethanolamine + S-adenosyl-L-methionine = a 1,2-diacyl-sn-glycero-3-phospho-N,N-dimethylethanolamine + S-adenosyl-L-homocysteine + H(+) (RHEA:32735); a 1,2-diacyl-sn-glycero-3-phospho-N,N-dimethylethanolamine + S-adenosyl-L-methionine = a 1,2-diacyl-sn-glycero-3-phosphocholine + S-adenosyl-L-homocysteine + H(+) (RHEA:32739)
Comments:
- Also catalyzes the transfer of a further methylgroup, producing phosphatidylcholine.
Pathways recorded on its proteins:
- Phospholipid metabolism; phosphatidylcholine biosynthesis (11)

Swiss-Prot proteins (11 in 10 organisms):
- Arabidopsis thaliana (Mouse-ear cress): PLMT (Q9SAH5)
- Aspergillus nidulans (strain FGSC A4 / ATCC 38163 / CBS 112.46 / NRRL 194 / M139) (Emericella nidulans): choC (C8VRV0)
- Bos taurus (Bovine): PEMT (Q7YRH6)
- Dictyostelium discoideum (Social amoeba): pemtA (Q54SD5), pemtB (Q54H80)
- Homo sapiens (Human): PEMT (Q9UBM1)
- Mus musculus (Mouse): Pemt (Q61907)
- Neurospora crassa (strain ATCC 24698 / 74-OR23-1A / CBS 708.71 / DSM 1257 / FGSC 987): chol-2 (Q7S5W9)
- Rattus norvegicus (Rat): Pemt (Q08388)
- Saccharomyces cerevisiae (strain ATCC 204508 / S288c) (Baker's yeast): OPI3 (P05375)
- Schizosaccharomyces pombe (strain 972 / ATCC 24843) (Fission yeast): cho1 (O74827)
